Curated chemical-gene interactions, Comparative Toxicogenomics Database (part 5 of 7)
Organism: Mus musculus

- [the compound results in increased abundance of N-(1,3-dimethylbutyl)-N'-phenyl-p-phenylenediamine quinone] which results in decreased expression of OIP5OS1 mRNA (PMID 38574660)
- [the compound results in increased abundance of N-(1,3-dimethylbutyl)-N'-phenyl-p-phenylenediamine quinone] which results in decreased expression of OLFML2B mRNA (PMID 38574660)
- [the compound results in increased abundance of N-(1,3-dimethylbutyl)-N'-phenyl-p-phenylenediamine quinone] which results in increased expression of OPLAH mRNA (PMID 38574660)
- [the compound results in increased abundance of N-(1,3-dimethylbutyl)-N'-phenyl-p-phenylenediamine quinone] which results in decreased expression of OR2AG15 mRNA (PMID 38574660)
- [the compound results in increased abundance of N-(1,3-dimethylbutyl)-N'-phenyl-p-phenylenediamine quinone] which results in decreased expression of OR6C75 mRNA (PMID 38574660)
- [the compound results in increased abundance of N-(1,3-dimethylbutyl)-N'-phenyl-p-phenylenediamine quinone] which results in decreased expression of OSBPL11 mRNA (PMID 38574660)
- [the compound results in increased abundance of N-(1,3-dimethylbutyl)-N'-phenyl-p-phenylenediamine quinone] which results in decreased expression of OSBPL8 mRNA (PMID 38574660)
- [the compound results in increased abundance of N-(1,3-dimethylbutyl)-N'-phenyl-p-phenylenediamine quinone] which results in increased expression of OSGIN1 mRNA (PMID 38574660)
- [the compound results in increased abundance of N-(1,3-dimethylbutyl)-N'-phenyl-p-phenylenediamine quinone] which results in decreased expression of OSR2 mRNA (PMID 38574660)
- [the compound results in increased abundance of N-(1,3-dimethylbutyl)-N'-phenyl-p-phenylenediamine quinone] which results in decreased expression of OSTM1 mRNA (PMID 38574660)
- [the compound results in increased abundance of N-(1,3-dimethylbutyl)-N'-phenyl-p-phenylenediamine quinone] which results in increased expression of OXCT2A mRNA (PMID 38574660)
- [the compound results in increased abundance of N-(1,3-dimethylbutyl)-N'-phenyl-p-phenylenediamine quinone] which results in increased expression of P4HTM mRNA (PMID 38574660)
- [the compound results in increased abundance of N-(1,3-dimethylbutyl)-N'-phenyl-p-phenylenediamine quinone] which results in decreased expression of PADI2 mRNA (PMID 38574660)
- [the compound results in increased abundance of N-(1,3-dimethylbutyl)-N'-phenyl-p-phenylenediamine quinone] which results in increased expression of PAMR1 mRNA (PMID 38574660)
- [the compound results in increased abundance of N-(1,3-dimethylbutyl)-N'-phenyl-p-phenylenediamine quinone] which results in decreased expression of PANK1 mRNA (PMID 38574660)
- [the compound results in increased abundance of N-(1,3-dimethylbutyl)-N'-phenyl-p-phenylenediamine quinone] which results in decreased expression of PANK3 mRNA (PMID 38574660)
- [the compound results in increased abundance of N-(1,3-dimethylbutyl)-N'-phenyl-p-phenylenediamine quinone] which results in increased expression of PAQR5 mRNA (PMID 38574660)
- [the compound results in increased abundance of N-(1,3-dimethylbutyl)-N'-phenyl-p-phenylenediamine quinone] which results in decreased expression of PARD3B mRNA (PMID 38574660)
- [the compound results in increased abundance of N-(1,3-dimethylbutyl)-N'-phenyl-p-phenylenediamine quinone] which results in decreased expression of PAWR mRNA (PMID 38574660)
- [the compound results in increased abundance of N-(1,3-dimethylbutyl)-N'-phenyl-p-phenylenediamine quinone] which results in increased expression of PCDH1 mRNA (PMID 38574660)
- [the compound results in increased abundance of N-(1,3-dimethylbutyl)-N'-phenyl-p-phenylenediamine quinone] which results in increased expression of PCDH12 mRNA (PMID 38574660)
- [the compound results in increased abundance of N-(1,3-dimethylbutyl)-N'-phenyl-p-phenylenediamine quinone] which results in decreased expression of PCGF3 mRNA (PMID 38574660)
- [the compound results in increased abundance of N-(1,3-dimethylbutyl)-N'-phenyl-p-phenylenediamine quinone] which results in decreased expression of PCGF5 mRNA (PMID 38574660)
- [the compound results in increased abundance of N-(1,3-dimethylbutyl)-N'-phenyl-p-phenylenediamine quinone] which results in decreased expression of PCSK6 mRNA (PMID 38574660)
- [the compound results in increased abundance of N-(1,3-dimethylbutyl)-N'-phenyl-p-phenylenediamine quinone] which results in decreased expression of PCYOX1 mRNA (PMID 38574660)
- [the compound results in increased abundance of N-(1,3-dimethylbutyl)-N'-phenyl-p-phenylenediamine quinone] which results in increased expression of PCYT2 mRNA (PMID 38574660)
- [the compound results in increased abundance of N-(1,3-dimethylbutyl)-N'-phenyl-p-phenylenediamine quinone] which results in decreased expression of PDGFRA mRNA (PMID 38574660)
- [the compound results in increased abundance of N-(1,3-dimethylbutyl)-N'-phenyl-p-phenylenediamine quinone] which results in decreased expression of PDIA4 mRNA (PMID 38574660)
- [the compound results in increased abundance of N-(1,3-dimethylbutyl)-N'-phenyl-p-phenylenediamine quinone] which results in decreased expression of PDIA5 mRNA (PMID 38574660)
- [the compound results in increased abundance of N-(1,3-dimethylbutyl)-N'-phenyl-p-phenylenediamine quinone] which results in decreased expression of PDK4 mRNA (PMID 38574660)
- [the compound results in increased abundance of N-(1,3-dimethylbutyl)-N'-phenyl-p-phenylenediamine quinone] which results in increased expression of PECAM1 mRNA (PMID 38574660)
- [the compound results in increased abundance of N-(1,3-dimethylbutyl)-N'-phenyl-p-phenylenediamine quinone] which results in decreased expression of PEG10 mRNA (PMID 38574660)
- [the compound results in increased abundance of N-(1,3-dimethylbutyl)-N'-phenyl-p-phenylenediamine quinone] which results in increased expression of PER2 mRNA (PMID 38574660)
- [the compound results in increased abundance of N-(1,3-dimethylbutyl)-N'-phenyl-p-phenylenediamine quinone] which results in increased expression of PEX11G mRNA (PMID 38574660)
- [the compound results in increased abundance of N-(1,3-dimethylbutyl)-N'-phenyl-p-phenylenediamine quinone] which results in increased expression of PGAM2 mRNA (PMID 38574660)
- [the compound results in increased abundance of N-(1,3-dimethylbutyl)-N'-phenyl-p-phenylenediamine quinone] which results in decreased expression of PHF20 mRNA (PMID 38574660)
- [the compound results in increased abundance of N-(1,3-dimethylbutyl)-N'-phenyl-p-phenylenediamine quinone] which results in decreased expression of PHF20L1 mRNA (PMID 38574660)
- [the compound results in increased abundance of N-(1,3-dimethylbutyl)-N'-phenyl-p-phenylenediamine quinone] which results in decreased expression of PHF8 mRNA (PMID 38574660)
- [the compound results in increased abundance of N-(1,3-dimethylbutyl)-N'-phenyl-p-phenylenediamine quinone] which results in decreased expression of PHIP mRNA (PMID 38574660)
- [the compound results in increased abundance of N-(1,3-dimethylbutyl)-N'-phenyl-p-phenylenediamine quinone] which results in decreased expression of PHLPP2 mRNA (PMID 38574660)
- [the compound results in increased abundance of N-(1,3-dimethylbutyl)-N'-phenyl-p-phenylenediamine quinone] which results in increased expression of PI16 mRNA (PMID 38574660)
- [the compound results in increased abundance of N-(1,3-dimethylbutyl)-N'-phenyl-p-phenylenediamine quinone] which results in increased expression of PIAS4 mRNA (PMID 38574660)
- [the compound results in increased abundance of N-(1,3-dimethylbutyl)-N'-phenyl-p-phenylenediamine quinone] which results in decreased expression of PIK3C2A mRNA (PMID 38574660)
- [the compound results in increased abundance of N-(1,3-dimethylbutyl)-N'-phenyl-p-phenylenediamine quinone] which results in decreased expression of PIKFYVE mRNA (PMID 38574660)
- [the compound results in increased abundance of N-(1,3-dimethylbutyl)-N'-phenyl-p-phenylenediamine quinone] which results in increased expression of PITPNM1 mRNA (PMID 38574660)
- [the compound results in increased abundance of N-(1,3-dimethylbutyl)-N'-phenyl-p-phenylenediamine quinone] which results in decreased expression of PLAA mRNA (PMID 38574660)
- [the compound results in increased abundance of N-(1,3-dimethylbutyl)-N'-phenyl-p-phenylenediamine quinone] which results in increased expression of PLAAT5 mRNA (PMID 38574660)
- [the compound results in increased abundance of N-(1,3-dimethylbutyl)-N'-phenyl-p-phenylenediamine quinone] which results in decreased expression of PLEKHA1 mRNA (PMID 38574660)
- [the compound results in increased abundance of N-(1,3-dimethylbutyl)-N'-phenyl-p-phenylenediamine quinone] which results in decreased expression of PLEKHG1 mRNA (PMID 38574660)
- [the compound results in increased abundance of N-(1,3-dimethylbutyl)-N'-phenyl-p-phenylenediamine quinone] which results in increased expression of PLEKHN1 mRNA (PMID 38574660)
- [the compound results in increased abundance of N-(1,3-dimethylbutyl)-N'-phenyl-p-phenylenediamine quinone] which results in increased expression of PMVK mRNA (PMID 38574660)
- [the compound results in increased abundance of N-(1,3-dimethylbutyl)-N'-phenyl-p-phenylenediamine quinone] which results in decreased expression of PNMA5 mRNA (PMID 38574660)
- [the compound results in increased abundance of N-(1,3-dimethylbutyl)-N'-phenyl-p-phenylenediamine quinone] which results in decreased expression of POGLUT1 mRNA (PMID 38574660)
- [the compound results in increased abundance of N-(1,3-dimethylbutyl)-N'-phenyl-p-phenylenediamine quinone] which results in increased expression of POLR1D mRNA (PMID 38574660)
- [the compound results in increased abundance of N-(1,3-dimethylbutyl)-N'-phenyl-p-phenylenediamine quinone] which results in decreased expression of POLR2B mRNA (PMID 38574660)
- [the compound results in increased abundance of N-(1,3-dimethylbutyl)-N'-phenyl-p-phenylenediamine quinone] which results in increased expression of POLR2I mRNA (PMID 38574660)
- [the compound results in increased abundance of N-(1,3-dimethylbutyl)-N'-phenyl-p-phenylenediamine quinone] which results in decreased expression of POLR3A mRNA (PMID 38574660)
- [the compound results in increased abundance of N-(1,3-dimethylbutyl)-N'-phenyl-p-phenylenediamine quinone] which results in decreased expression of POTEFAM3B mRNA (PMID 38574660)
- [the compound results in increased abundance of N-(1,3-dimethylbutyl)-N'-phenyl-p-phenylenediamine quinone] which results in decreased expression of POTEFAM3E mRNA (PMID 38574660)
- [the compound results in increased abundance of N-(1,3-dimethylbutyl)-N'-phenyl-p-phenylenediamine quinone] which results in decreased expression of PPIB mRNA (PMID 38574660)
- [the compound results in increased abundance of N-(1,3-dimethylbutyl)-N'-phenyl-p-phenylenediamine quinone] which results in increased expression of PPM1F mRNA (PMID 38574660)
- [the compound results in increased abundance of N-(1,3-dimethylbutyl)-N'-phenyl-p-phenylenediamine quinone] which results in decreased expression of PPP1CB mRNA (PMID 38574660)
- [the compound results in increased abundance of N-(1,3-dimethylbutyl)-N'-phenyl-p-phenylenediamine quinone] which results in increased expression of PPP1CCB mRNA (PMID 38574660)
- [the compound results in increased abundance of N-(1,3-dimethylbutyl)-N'-phenyl-p-phenylenediamine quinone] which results in increased expression of PPP1R13L mRNA (PMID 38574660)
- [the compound results in increased abundance of N-(1,3-dimethylbutyl)-N'-phenyl-p-phenylenediamine quinone] which results in decreased expression of PPP1R16B mRNA (PMID 38574660)
- [the compound results in increased abundance of N-(1,3-dimethylbutyl)-N'-phenyl-p-phenylenediamine quinone] which results in decreased expression of PPP1R9A mRNA (PMID 38574660)
- [the compound results in increased abundance of N-(1,3-dimethylbutyl)-N'-phenyl-p-phenylenediamine quinone] which results in increased expression of PPP2R3D mRNA (PMID 38574660)
- [the compound results in increased abundance of N-(1,3-dimethylbutyl)-N'-phenyl-p-phenylenediamine quinone] which results in decreased expression of PRICKLE1 mRNA (PMID 38574660)
- [the compound results in increased abundance of N-(1,3-dimethylbutyl)-N'-phenyl-p-phenylenediamine quinone] which results in decreased expression of PRKD3 mRNA (PMID 38574660)
- [the compound results in increased abundance of N-(1,3-dimethylbutyl)-N'-phenyl-p-phenylenediamine quinone] which results in decreased expression of PRKRA mRNA (PMID 38574660)
- [the compound results in increased abundance of N-(1,3-dimethylbutyl)-N'-phenyl-p-phenylenediamine quinone] which results in decreased expression of PRLR mRNA (PMID 38574660)
- [the compound results in increased abundance of N-(1,3-dimethylbutyl)-N'-phenyl-p-phenylenediamine quinone] which results in increased expression of PRM1 mRNA (PMID 38574660)
- [the compound results in increased abundance of N-(1,3-dimethylbutyl)-N'-phenyl-p-phenylenediamine quinone] which results in increased expression of PRM2 mRNA (PMID 38574660)
- [the compound results in increased abundance of N-(1,3-dimethylbutyl)-N'-phenyl-p-phenylenediamine quinone] which results in increased expression of PRM3 mRNA (PMID 38574660)
- [the compound results in increased abundance of N-(1,3-dimethylbutyl)-N'-phenyl-p-phenylenediamine quinone] which results in decreased expression of PROS1 mRNA (PMID 38574660)
- [the compound results in increased abundance of N-(1,3-dimethylbutyl)-N'-phenyl-p-phenylenediamine quinone] which results in increased expression of PRR19 mRNA (PMID 38574660)
- [the compound results in increased abundance of N-(1,3-dimethylbutyl)-N'-phenyl-p-phenylenediamine quinone] which results in increased expression of PRR22 mRNA (PMID 38574660)
- [the compound results in increased abundance of N-(1,3-dimethylbutyl)-N'-phenyl-p-phenylenediamine quinone] which results in increased expression of PRRG2 mRNA (PMID 38574660)
- [the compound results in increased abundance of N-(1,3-dimethylbutyl)-N'-phenyl-p-phenylenediamine quinone] which results in increased expression of PRSS21 mRNA (PMID 38574660)
- [the compound results in increased abundance of N-(1,3-dimethylbutyl)-N'-phenyl-p-phenylenediamine quinone] which results in increased expression of PRSS43 mRNA (PMID 38574660)
- [the compound results in increased abundance of N-(1,3-dimethylbutyl)-N'-phenyl-p-phenylenediamine quinone] which results in increased expression of PRSS44 mRNA (PMID 38574660)
- [the compound results in increased abundance of N-(1,3-dimethylbutyl)-N'-phenyl-p-phenylenediamine quinone] which results in increased expression of PRSS48 mRNA (PMID 38574660)
- [the compound results in increased abundance of N-(1,3-dimethylbutyl)-N'-phenyl-p-phenylenediamine quinone] which results in increased expression of PRSS51 mRNA (PMID 38574660)
- [the compound results in increased abundance of N-(1,3-dimethylbutyl)-N'-phenyl-p-phenylenediamine quinone] which results in increased expression of PRSS52 mRNA (PMID 38574660)
- [the compound results in increased abundance of N-(1,3-dimethylbutyl)-N'-phenyl-p-phenylenediamine quinone] which results in increased expression of PRSS55 mRNA (PMID 38574660)
- [the compound results in increased abundance of N-(1,3-dimethylbutyl)-N'-phenyl-p-phenylenediamine quinone] which results in decreased expression of PSAT1 mRNA (PMID 38574660)
- [the compound results in increased abundance of N-(1,3-dimethylbutyl)-N'-phenyl-p-phenylenediamine quinone] which results in decreased expression of PSMC6 mRNA (PMID 38574660)
- [the compound results in increased abundance of N-(1,3-dimethylbutyl)-N'-phenyl-p-phenylenediamine quinone] which results in increased expression of PSMF1 mRNA (PMID 38574660)
- [the compound results in increased abundance of N-(1,3-dimethylbutyl)-N'-phenyl-p-phenylenediamine quinone] which results in decreased expression of PTCHD1 mRNA (PMID 38574660)
- [the compound results in increased abundance of N-(1,3-dimethylbutyl)-N'-phenyl-p-phenylenediamine quinone] which results in increased expression of PTGS2 mRNA (PMID 38574660)
- [the compound results in increased abundance of N-(1,3-dimethylbutyl)-N'-phenyl-p-phenylenediamine quinone] which results in increased expression of PTPMT1 mRNA (PMID 38574660)
- [the compound results in increased abundance of N-(1,3-dimethylbutyl)-N'-phenyl-p-phenylenediamine quinone] which results in decreased expression of PTPN11 mRNA (PMID 38574660)
- [the compound results in increased abundance of N-(1,3-dimethylbutyl)-N'-phenyl-p-phenylenediamine quinone] which results in decreased expression of PUM3 mRNA (PMID 38574660)
- [the compound results in increased abundance of N-(1,3-dimethylbutyl)-N'-phenyl-p-phenylenediamine quinone] which results in decreased expression of PUS7 mRNA (PMID 38574660)
- [the compound results in increased abundance of N-(1,3-dimethylbutyl)-N'-phenyl-p-phenylenediamine quinone] which results in increased expression of PWWP2B mRNA (PMID 38574660)
- [the compound results in increased abundance of N-(1,3-dimethylbutyl)-N'-phenyl-p-phenylenediamine quinone] which results in decreased expression of PYGM mRNA (PMID 38574660)
- [the compound results in increased abundance of N-(1,3-dimethylbutyl)-N'-phenyl-p-phenylenediamine quinone] which results in decreased expression of QPCT mRNA (PMID 38574660)
- [the compound results in increased abundance of N-(1,3-dimethylbutyl)-N'-phenyl-p-phenylenediamine quinone] which results in increased expression of QRICH2 mRNA (PMID 38574660)
- [the compound results in increased abundance of N-(1,3-dimethylbutyl)-N'-phenyl-p-phenylenediamine quinone] which results in decreased expression of QSER1 mRNA (PMID 38574660)
- [the compound results in increased abundance of N-(1,3-dimethylbutyl)-N'-phenyl-p-phenylenediamine quinone] which results in increased expression of R3HCC1 mRNA (PMID 38574660)
- [the compound results in increased abundance of N-(1,3-dimethylbutyl)-N'-phenyl-p-phenylenediamine quinone] which results in decreased expression of RAB12 mRNA (PMID 38574660)
- [the compound results in increased abundance of N-(1,3-dimethylbutyl)-N'-phenyl-p-phenylenediamine quinone] which results in decreased expression of RAB14 mRNA (PMID 38574660)
- [the compound results in increased abundance of N-(1,3-dimethylbutyl)-N'-phenyl-p-phenylenediamine quinone] which results in decreased expression of RAB18 mRNA (PMID 38574660)
- [the compound results in increased abundance of N-(1,3-dimethylbutyl)-N'-phenyl-p-phenylenediamine quinone] which results in decreased expression of RAB31 mRNA (PMID 38574660)
- [the compound results in increased abundance of N-(1,3-dimethylbutyl)-N'-phenyl-p-phenylenediamine quinone] which results in decreased expression of RAB34 mRNA (PMID 38574660)
- [the compound results in increased abundance of N-(1,3-dimethylbutyl)-N'-phenyl-p-phenylenediamine quinone] which results in increased expression of RABEPK mRNA (PMID 38574660)
- [the compound results in increased abundance of N-(1,3-dimethylbutyl)-N'-phenyl-p-phenylenediamine quinone] which results in decreased expression of RAD51AP2 mRNA (PMID 38574660)
- [the compound results in increased abundance of N-(1,3-dimethylbutyl)-N'-phenyl-p-phenylenediamine quinone] which results in decreased expression of RALB mRNA (PMID 38574660)
- [the compound results in increased abundance of N-(1,3-dimethylbutyl)-N'-phenyl-p-phenylenediamine quinone] which results in decreased expression of RAMP1 mRNA (PMID 38574660)
- [the compound results in increased abundance of N-(1,3-dimethylbutyl)-N'-phenyl-p-phenylenediamine quinone] which results in increased expression of RAMP3 mRNA (PMID 38574660)
- [the compound results in increased abundance of N-(1,3-dimethylbutyl)-N'-phenyl-p-phenylenediamine quinone] which results in decreased expression of RANBP2 mRNA (PMID 38574660)
- [the compound results in increased abundance of N-(1,3-dimethylbutyl)-N'-phenyl-p-phenylenediamine quinone] which results in increased expression of RAPSN mRNA (PMID 38574660)
- [the compound results in increased abundance of N-(1,3-dimethylbutyl)-N'-phenyl-p-phenylenediamine quinone] which results in increased expression of RASA3 mRNA (PMID 38574660)
- [the compound results in increased abundance of N-(1,3-dimethylbutyl)-N'-phenyl-p-phenylenediamine quinone] which results in increased expression of RASSF7 mRNA (PMID 38574660)
- [the compound results in increased abundance of N-(1,3-dimethylbutyl)-N'-phenyl-p-phenylenediamine quinone] which results in decreased expression of RB1 mRNA (PMID 38574660)
- [the compound results in increased abundance of N-(1,3-dimethylbutyl)-N'-phenyl-p-phenylenediamine quinone] which results in increased expression of RBAKDN mRNA (PMID 38574660)
- [the compound results in increased abundance of N-(1,3-dimethylbutyl)-N'-phenyl-p-phenylenediamine quinone] which results in decreased expression of RBBP7 mRNA (PMID 38574660)
- [the compound results in increased abundance of N-(1,3-dimethylbutyl)-N'-phenyl-p-phenylenediamine quinone] which results in decreased expression of RBM34 mRNA (PMID 38574660)
- [the compound results in increased abundance of N-(1,3-dimethylbutyl)-N'-phenyl-p-phenylenediamine quinone] which results in decreased expression of RBMX mRNA (PMID 38574660)
- [the compound results in increased abundance of N-(1,3-dimethylbutyl)-N'-phenyl-p-phenylenediamine quinone] which results in decreased expression of RBMXL1 mRNA (PMID 38574660)
- [the compound results in increased abundance of N-(1,3-dimethylbutyl)-N'-phenyl-p-phenylenediamine quinone] which results in decreased expression of RBMY mRNA (PMID 38574660)
- [the compound results in increased abundance of N-(1,3-dimethylbutyl)-N'-phenyl-p-phenylenediamine quinone] which results in decreased expression of RBMYF1 mRNA (PMID 38574660)
- [the compound results in increased abundance of N-(1,3-dimethylbutyl)-N'-phenyl-p-phenylenediamine quinone] which results in decreased expression of RBMYF2 mRNA (PMID 38574660)
- [the compound results in increased abundance of N-(1,3-dimethylbutyl)-N'-phenyl-p-phenylenediamine quinone] which results in decreased expression of RBPJ mRNA (PMID 38574660)
- [the compound results in increased abundance of N-(1,3-dimethylbutyl)-N'-phenyl-p-phenylenediamine quinone] which results in decreased expression of RBX1-PS mRNA (PMID 38574660)
- [the compound results in increased abundance of N-(1,3-dimethylbutyl)-N'-phenyl-p-phenylenediamine quinone] which results in increased expression of RD3 mRNA (PMID 38574660)
- [the compound results in increased abundance of N-(1,3-dimethylbutyl)-N'-phenyl-p-phenylenediamine quinone] which results in decreased expression of RECK mRNA (PMID 38574660)
- [the compound results in increased abundance of N-(1,3-dimethylbutyl)-N'-phenyl-p-phenylenediamine quinone] which results in decreased expression of REEP1 mRNA (PMID 38574660)
- [the compound results in increased abundance of N-(1,3-dimethylbutyl)-N'-phenyl-p-phenylenediamine quinone] which results in decreased expression of REL mRNA (PMID 38574660)
- [the compound results in increased abundance of N-(1,3-dimethylbutyl)-N'-phenyl-p-phenylenediamine quinone] which results in decreased expression of REPS2 mRNA (PMID 38574660)
- [the compound results in increased abundance of N-(1,3-dimethylbutyl)-N'-phenyl-p-phenylenediamine quinone] which results in decreased expression of REST mRNA (PMID 38574660)
- [the compound results in increased abundance of N-(1,3-dimethylbutyl)-N'-phenyl-p-phenylenediamine quinone] which results in decreased expression of RFX7 mRNA (PMID 38574660)
- [the compound results in increased abundance of N-(1,3-dimethylbutyl)-N'-phenyl-p-phenylenediamine quinone] which results in decreased expression of RGS2 mRNA (PMID 38574660)
- [the compound results in increased abundance of N-(1,3-dimethylbutyl)-N'-phenyl-p-phenylenediamine quinone] which results in increased expression of RGS3 mRNA (PMID 38574660)
- [the compound results in increased abundance of N-(1,3-dimethylbutyl)-N'-phenyl-p-phenylenediamine quinone] which results in increased expression of RHBDD3 mRNA (PMID 38574660)
- [the compound results in increased abundance of N-(1,3-dimethylbutyl)-N'-phenyl-p-phenylenediamine quinone] which results in decreased expression of RIC8B mRNA (PMID 38574660)
- [the compound results in increased abundance of N-(1,3-dimethylbutyl)-N'-phenyl-p-phenylenediamine quinone] which results in decreased expression of RICTOR mRNA (PMID 38574660)
- [the compound results in increased abundance of N-(1,3-dimethylbutyl)-N'-phenyl-p-phenylenediamine quinone] which results in increased expression of RILPL2 mRNA (PMID 38574660)
- [the compound results in increased abundance of N-(1,3-dimethylbutyl)-N'-phenyl-p-phenylenediamine quinone] which results in increased expression of RNF126 mRNA (PMID 38574660)
- [the compound results in increased abundance of N-(1,3-dimethylbutyl)-N'-phenyl-p-phenylenediamine quinone] which results in increased expression of RNF151 mRNA (PMID 38574660)
- [the compound results in increased abundance of N-(1,3-dimethylbutyl)-N'-phenyl-p-phenylenediamine quinone] which results in decreased expression of RNF217 mRNA (PMID 38574660)
- [the compound results in increased abundance of N-(1,3-dimethylbutyl)-N'-phenyl-p-phenylenediamine quinone] which results in increased expression of RNF44 mRNA (PMID 38574660)
- [the compound results in increased abundance of N-(1,3-dimethylbutyl)-N'-phenyl-p-phenylenediamine quinone] which results in decreased expression of ROCK2 mRNA (PMID 38574660)
- [the compound results in increased abundance of N-(1,3-dimethylbutyl)-N'-phenyl-p-phenylenediamine quinone] which results in increased expression of ROR2 mRNA (PMID 38574660)
- [the compound results in increased abundance of N-(1,3-dimethylbutyl)-N'-phenyl-p-phenylenediamine quinone] which results in decreased expression of RPA2 mRNA (PMID 38574660)
- [the compound results in increased abundance of N-(1,3-dimethylbutyl)-N'-phenyl-p-phenylenediamine quinone] which results in decreased expression of RPL10A-PS1 mRNA (PMID 38574660)
- [the compound results in increased abundance of N-(1,3-dimethylbutyl)-N'-phenyl-p-phenylenediamine quinone] which results in increased expression of RPL17 mRNA (PMID 38574660)
- [the compound results in increased abundance of N-(1,3-dimethylbutyl)-N'-phenyl-p-phenylenediamine quinone] which results in decreased expression of RPL17-PS10 mRNA (PMID 38574660)
- [the compound results in increased abundance of N-(1,3-dimethylbutyl)-N'-phenyl-p-phenylenediamine quinone] which results in increased expression of RPL18A mRNA (PMID 38574660)
- [the compound results in increased abundance of N-(1,3-dimethylbutyl)-N'-phenyl-p-phenylenediamine quinone] which results in decreased expression of RPL19-PS11 mRNA (PMID 38574660)
- [the compound results in increased abundance of N-(1,3-dimethylbutyl)-N'-phenyl-p-phenylenediamine quinone] which results in increased expression of RPL30-PS10 mRNA (PMID 38574660)
- [the compound results in increased abundance of N-(1,3-dimethylbutyl)-N'-phenyl-p-phenylenediamine quinone] which results in increased expression of RPL31-PS11 mRNA (PMID 38574660)
- [the compound results in increased abundance of N-(1,3-dimethylbutyl)-N'-phenyl-p-phenylenediamine quinone] which results in increased expression of RPL36 mRNA (PMID 38574660)

Compound: N-(1,3-dimethylbutyl)-N'-phenyl-1,4-phenylenediamine (MeSH C016096)
